Organism: Homo sapiens
Category: Metabolite Pathway / Drug Action

Proteins:
Coagulation factor VII (F7, P08709); Tissue factor (F3, P13726); Coagulation factor IX (F9, P00740); Prothrombin (F2, P00734); Coagulation factor VIII (F8, P00451); Coagulation factor V (F5, P12259); Coagulation factor X (F10, P00742); Plasminogen (PLG, P00747)

Compounds and other labels in the diagram:
Calcium

Summary:
Desirudin is an inhibitor of thrombin, similar in structure to hirudin a naturally occurring anticoagulant peptide produced by salivary glands in leeches. This drug is administered to prevent deep vein thrombosis, some possible side effects include bleeding gums, blood collecting under the skin, coughing up blood, bruising and difficulty breathing and or swallowing. Desirudin binds to the active site of thrombin inhibiting the conversion of fibrinogen to fibrin, due to this stopping the formation of a blood clot. This is usually administered subcutaneously, it is then metabolized and eliminated via the kidney. Due to the anticoagulant properties herbs and supplements with anticoagulant and antiplatelet activity should be avoided, this includes ginger, garlic, bilberry, danshen, piracetam and ginkgo biloba.

References:
PMID 1482812, PMID 6688357, PMID 2990550, PMID 14702039, PMID 2318848, PMID 3030813, PMID 14574404, PMID 6959130, PMID 6687940

Pathway: Desirudin Action Pathway (SMP0126434, PW128032)